Dextrin (cpd11594) in ModelSEED biochemistry

formula C12H20O10R2, charge 0, mass 990.0

Synonyms: Starch; a dextrin

KEGG C00721, G00725, G10545; MetaCyc Dextrins; BiGG dextrin

Formed in:
- H+ [outside] + Dextrin [outside] <=> H+ [inside] + Dextrin [inside] (rxn05531)
- H2O <=> Dextrin (rxn06093, EC 3.2.1.1)
- Starch <=> Dextrin (rxn09952, EC 3.2.1.1)
- Amylose <=> Dextrin (rxn15595, EC 2.4.1.18)
- H2O + (Glc)1(*)1(Cer)1 <=> Ceramide + Dextrin (rxn39625)
Consumed in:
- 5 H2O + Dextrin <=> 6 D-Glucose (rxn09989)
- 2 H2O + Dextrin <=> 2 D-Glucose (rxn10401)
- H2O + Dextrin <=> Amylose + alpha-D-Glucose (rxn15590, EC 3.2.1.33)
- Dextrin <=> Maltose + Amylose (rxn15591, EC 3.2.1.2)
- Phosphate + Dextrin <=> Glucose-1-phosphate + Amylose (rxn15594, EC 2.4.1.1)
- H2O + Dextrin <=> alpha-D-Glucose (rxn15596, EC 3.2.1.10, 3.2.1.3)
- 2 H2O + Dextrin <=> 2 alpha-D-Glucose (rxn31315, EC 3.2.1.10)